ARHGEF6: pathway-derived functional interactions
Reactome functional interaction network. Organism: Homo sapiens.

- ARHGEF6 acts on [activation, catalysis] RAC1.
- ARHGEF6 acts on [catalysis] RHOA, RHOB, RHOC.
- ARHGEF6 acts on and is acted on by [activation, same complex, shared input] CDC42.
- ARHGEF6 is acted on by [activation, same complex, shared input] PARVB.
- ARHGEF6 is acted on by [activation] ILK, PARVG.
- ARHGEF6 is functionally linked, without direction, to [predicted, same complex] PAK2.
- ARHGEF6 is functionally linked, without direction, to [same complex, same reaction] CHRM1, CHRNA1.
- ARHGEF6 is functionally linked, without direction, to [same complex, shared input] GNB1, GNG2, LAMA3, LAMA5, LAMC1, LAMC2, PAK1, RAPSN.
- ARHGEF6 is functionally linked, without direction, to [same complex] AGRN, DAG1, DMD, ITGB1, JAK2, PAK3, PAK4, PAK5, PAK6.